MYL2 (Homo sapiens): relations recorded in Comparative Toxicogenomics Database
Gene-to-gene relations here were derived automatically, often by joining two papers through a shared chemical. They need not mean that one gene acts on the other.

MYL2 changes the state of A2M [PMID 23896426, 28212632]; ABLIM1 [PMID 28212632, 28903495]; ACP1 [PMID 28212632, 28903495]; ADCYAP1R1 [PMID 28212632, 28903495]; ADD1 [PMID 28212632, 28903495]; ADGRB2 [PMID 28212632, 28903495]; ADGRL1 [PMID 28212632, 28903495]; AFF4 [PMID 28212632, 28903495]; AGPAT5 [PMID 28212632, 28903495]; AGT [PMID 23896426, 28212632]; AGTPBP1 [PMID 28212632, 28903495]; AKR1C1 [PMID 28212632, 28903495]; AKR1C2 [PMID 28212632, 28903495]; ALB [PMID 23896426, 28212632]; ALCAM [PMID 28212632, 28903495]; AMN1 [PMID 28212632, 28903495]; ANK2 [PMID 28212632, 28903495]; ANK3 [PMID 28212632, 28903495]; ANKRD12 [PMID 28212632, 28903495]; ANXA2 [PMID 23896426, 28212632]; AP2A1 [PMID 28212632, 28903495]; AP2B1 [PMID 28212632, 28903495]; APBA2 [PMID 28212632, 28903495]; APCS [PMID 23896426, 28212632]; APLP2 [PMID 28212632, 28903495].
MYL2 changes the state of APOA1 [PMID 23896426, 28212632]; APOA2 [PMID 23896426, 28212632]; APP [PMID 25673500, 28212632, 28903495, 31843630]; ARHGAP1 [PMID 28212632, 28903495]; ARHGEF12 [PMID 28212632, 28903495]; ARL1 [PMID 28212632, 28903495]; ARL5A [PMID 28212632, 28903495]; ARMC8 [PMID 28212632, 28903495]; ATF2 [PMID 28212632, 28903495]; ATP2B4 [PMID 28212632, 28903495]; ATP5F1C [PMID 28212632, 28903495]; ATXN2 [PMID 28212632, 28903495]; AUTS2 [PMID 28212632, 28903495]; AZGP1 [PMID 23896426, 28212632]; B3GALNT1 [PMID 28212632, 28903495]; BAG6 [PMID 28212632, 28903495]; BBX [PMID 28212632, 28903495]; BCORL1 [PMID 28212632, 28903495]; BGLAP [PMID 28212632, 31756223]; BLOC1S6 [PMID 28212632, 28903495]; BTBD10 [PMID 28212632, 28903495]; BTBD8 [PMID 28212632, 28903495]; C3 [PMID 23896426, 28212632]; CABYR [PMID 28212632, 28903495]; CACHD1 [PMID 28212632, 28903495].
MYL2 changes the state of CADM3 [PMID 28212632, 28903495]; CADPS [PMID 28212632, 28903495]; CALML5 [PMID 23896426, 28212632]; CAMK2D [PMID 28212632, 28903495]; CAMK2G [PMID 28212632, 28903495]; CAMLG [PMID 28212632, 28903495]; CASP14 [PMID 23896426, 28212632]; CASP3 [PMID 28212632, 29115570, 30738203, 33242459, 35300571, 37397918]; CASP9 [PMID 28212632, 29115570]; CBLB [PMID 28212632, 28903495]; CCSER2 [PMID 28212632, 28903495]; CD200 [PMID 28212632, 28903495]; CDC16 [PMID 28212632, 28903495]; CEP57 [PMID 28212632, 28903495]; CHD3 [PMID 28212632, 28903495]; CHID1 [PMID 28212632, 28903495]; CHL1 [PMID 28212632, 28903495]; CHMP3 [PMID 28212632, 28903495]; CHST11 [PMID 28212632, 28903495]; CLASP2 [PMID 28212632, 28903495]; CLIP2 [PMID 28212632, 28903495]; CLSTN1 [PMID 28212632, 28903495]; CLTA [PMID 28212632, 28903495]; CMC2 [PMID 28212632, 28903495]; COA8 [PMID 28212632, 28903495].
MYL2 changes the state of COX20 [PMID 28212632, 28903495]; CP [PMID 15703452, 23896426, 28212632]; CRACD [PMID 28212632, 28903495]; CRELD1 [PMID 28212632, 28903495]; CSTA [PMID 23896426, 28212632]; CTNND1 [PMID 28212632, 28903495]; DAAM1 [PMID 28212632, 28903495]; DAPK1 [PMID 28212632, 28903495]; DCD [PMID 23896426, 28212632]; DENND5A [PMID 28212632, 28903495]; DERL1 [PMID 28212632, 28903495]; DGUOK [PMID 28212632, 28903495]; DMAC2 [PMID 28212632, 28903495]; DMD [PMID 28212632, 28903495]; DMTN [PMID 28212632, 28903495]; DNAAF9 [PMID 28212632, 28903495]; DSG1 [PMID 23896426, 28212632]; DSP [PMID 23896426, 28212632]; DST [PMID 28212632, 28903495]; EBF3 [PMID 28212632, 28903495]; EEF1D [PMID 28212632, 28903495]; EGLN1 [PMID 28212632, 28903495]; EHBP1 [PMID 28212632, 28903495]; ELAVL2 [PMID 28212632, 28903495]; ELOC [PMID 28212632, 28903495].
MYL2 changes the state of EPB41 [PMID 28212632, 28903495]; EPB41L3 [PMID 28212632, 28903495]; EPS15L1 [PMID 28212632, 28903495]; EXOC7 [PMID 28212632, 28903495]; F2 [PMID 23896426, 28212632]; FABP5 [PMID 23896426, 28212632]; FAM131A [PMID 28212632, 28903495]; FAM171B [PMID 28212632, 28903495]; FCHSD2 [PMID 28212632, 28903495]; FER [PMID 28212632, 28903495]; FGFR1OP2 [PMID 28212632, 28903495]; FHL1 [PMID 28212632, 28903495]; FHOD3 [PMID 28212632, 28903495]; FLNA [PMID 28212632, 28903495]; FLOT2 [PMID 28212632, 28903495]; FLVCR1 [PMID 28212632, 28903495]; FNBP1L [PMID 28212632, 28903495]; FNTA [PMID 28212632, 28903495]; G3BP2 [PMID 28212632, 28903495]; GAPDH [PMID 23896426, 28212632]; GC [PMID 23896426, 28212632]; GMFB [PMID 28212632, 28903495]; GNAS [PMID 28212632, 28903495]; GOLGA4 [PMID 28212632, 28903495]; GPM6B [PMID 28212632, 28903495].
MYL2 changes the state of GRIA1 [PMID 28212632, 28903495]; GSK3B [PMID 28212632, 28903495]; GSTA4 [PMID 28212632, 28903495]; HBB [PMID 23896426, 28212632]; HGSNAT [PMID 28212632, 28903495]; HIKESHI [PMID 28212632, 28903495]; HMGCS1 [PMID 28212632, 28903495]; HNRNPC [PMID 28212632, 28903495]; HNRNPD [PMID 28212632, 28903495]; HNRNPM [PMID 28212632, 28903495]; HNRNPR [PMID 28212632, 28903495]; HP [PMID 23896426, 28212632]; HPX [PMID 23896426, 28212632]; HRAS [PMID 28212632, 28903495]; HRG [PMID 23896426, 28212632]; HRNR [PMID 23896426, 28212632]; HSPH1 [PMID 28212632, 28903495]; IARS1 [PMID 28212632, 28903495]; IDI1 [PMID 28212632, 28903495]; IGF2BP2 [PMID 28212632, 28903495]; IGH [PMID 23896426, 28212632]; IGHA1 [PMID 23896426, 28212632]; IGHG4 [PMID 23896426, 28212632]; IGHM [PMID 23896426, 28212632]; IGKV3-20 [PMID 23896426, 28212632].
MYL2 changes the state of IGKV3D-15 [PMID 23896426, 28212632]; INIP [PMID 28212632, 28903495]; INPP4A [PMID 28212632, 28903495]; ISCU [PMID 28212632, 28903495]; ITIH4 [PMID 23896426, 28212632]; JCHAIN [PMID 23896426, 28212632]; JUP [PMID 23896426, 28212632]; KDM1A [PMID 28212632, 28903495]; KHDRBS3 [PMID 28212632, 28903495]; KIAA1191 [PMID 28212632, 28903495]; KIDINS220 [PMID 28212632, 28903495]; KIF21A [PMID 28212632, 28903495]; KIF2A [PMID 28212632, 28903495]; KIF5C [PMID 28212632, 28903495]; KMT2E [PMID 28212632, 28903495]; KMT5B [PMID 28212632, 28903495]; KNG1 [PMID 23896426, 28212632]; KRT1 [PMID 23896426, 28212632]; KRT10 [PMID 23896426, 28212632]; KRT14 [PMID 23896426, 28212632]; KRT15 [PMID 23896426, 28212632]; KRT16 [PMID 23896426, 28212632]; KRT17 [PMID 23896426, 28212632]; KRT2 [PMID 23896426, 28212632]; KRT5 [PMID 23896426, 28212632].
MYL2 changes the state of KRT6B [PMID 23896426, 28212632]; KRT6C [PMID 23896426, 28212632]; KRT9 [PMID 23896426, 28212632]; KYAT3 [PMID 28212632, 28903495]; LCORL [PMID 28212632, 28903495]; LHPP [PMID 28212632, 28903495]; LIFR [PMID 28212632, 28903495]; LIMCH1 [PMID 28212632, 28903495]; LRRC27 [PMID 28212632, 28903495]; LRRFIP2 [PMID 28212632, 28903495]; LRRN3 [PMID 28212632, 28903495]; LSS [PMID 28212632, 28903495]; MACIR [PMID 28212632, 28903495]; MAGI1 [PMID 28212632, 28903495]; MAP4 [PMID 28212632, 28903495]; MAP4K4 [PMID 28212632, 28903495]; MARCHF7 [PMID 28212632, 28903495]; MARK3 [PMID 28212632, 28903495]; MARK4 [PMID 28212632, 28903495]; MAST1 [PMID 28212632, 28903495]; MATR3 [PMID 28212632, 28903495]; MAZ [PMID 28212632, 28903495]; MECP2 [PMID 28212632, 28903495]; MED10 [PMID 28212632, 28903495]; MED31 [PMID 28212632, 28903495].
MYL2 changes the state of MEGF8 [PMID 28212632, 28903495]; METTL26 [PMID 28212632, 28903495]; METTL5 [PMID 28212632, 28903495]; MFF [PMID 28212632, 28903495]; MIR9-1HG [PMID 28212632, 28903495]; MLH1 [PMID 28212632, 28903495]; MME [PMID 25673500, 28212632]; MMP24 [PMID 28212632, 28903495]; MOB4 [PMID 28212632, 28903495]; MRPS11 [PMID 28212632, 28903495]; MRPS18C [PMID 28212632, 28903495]; MSI1 [PMID 28212632, 28903495]; MSL1 [PMID 28212632, 28903495]; MTA1 [PMID 28212632, 28903495]; MTDH [PMID 28212632, 28903495]; MTIF3 [PMID 28212632, 28903495]; MXRA7 [PMID 28212632, 28903495]; MYL6 [PMID 28212632, 28903495]; NCDN [PMID 28212632, 28903495]; NCKAP1 [PMID 28212632, 28903495]; NCOA1 [PMID 28212632, 28903495]; NEDD4L [PMID 28212632, 28903495]; NENF [PMID 28212632, 28903495]; NEO1 [PMID 28212632, 28903495]; NEPRO [PMID 28212632, 28903495].
MYL2 changes the state of NLGN2 [PMID 28212632, 28903495]; NLGN3 [PMID 28212632, 28903495]; NOVA1 [PMID 28212632, 28903495]; NPR2 [PMID 28212632, 28903495]; NRCAM [PMID 28212632, 28903495]; NREP [PMID 28212632, 28903495]; NRXN1 [PMID 28212632, 28903495]; NRXN2 [PMID 28212632, 28903495]; NRXN3 [PMID 28212632, 28903495]; NT5C2 [PMID 28212632, 28903495]; NTRK2 [PMID 28212632, 28903495]; OCRL [PMID 28212632, 28903495]; OLA1 [PMID 28212632, 28903495]; ORC4 [PMID 28212632, 28903495]; ORM1 [PMID 23896426, 28212632]; ORM2 [PMID 23896426, 28212632]; OS9 [PMID 28212632, 28903495]; OSBPL9 [PMID 28212632, 28903495]; OXR1 [PMID 28212632, 28903495]; PAFAH1B1 [PMID 28212632, 28903495]; PAPOLA [PMID 28212632, 28903495]; PAQR3 [PMID 28212632, 28903495]; PARP1 [PMID 28212632, 29115570]; PCM1 [PMID 28212632, 28903495]; PDCD4 [PMID 28212632, 28903495].
MYL2 changes the state of PDE9A [PMID 28212632, 28903495]; PI4KB [PMID 28212632, 28903495]; PIGX [PMID 28212632, 28903495]; PIP [PMID 23896426, 28212632]; PITHD1 [PMID 28212632, 28903495]; PKIA [PMID 28212632, 28903495]; PLGRKT [PMID 28212632, 28903495]; PLXNB2 [PMID 28212632, 28903495]; PNISR [PMID 28212632, 28903495]; POLDIP3 [PMID 28212632, 28903495]; POSTN [PMID 28212632, 28903495]; PPP2R3C [PMID 28212632, 28903495]; PPP2R5C [PMID 28212632, 28903495]; PPP6C [PMID 28212632, 28903495]; PREPL [PMID 28212632, 28903495]; PRL [PMID 28212632, 32004626]; PRMT9 [PMID 28212632, 28903495]; PSMA5 [PMID 28212632, 28903495]; PSMB7 [PMID 28212632, 28903495]; PSMD13 [PMID 28212632, 28903495]; PTK2 [PMID 28212632, 28903495, 30738203]; PTPMT1 [PMID 28212632, 28903495]; PTPRF [PMID 28212632, 28903495]; PTS [PMID 28212632, 28903495]; PUF60 [PMID 28212632, 28903495].
MYL2 changes the state of PZP [PMID 23896426, 28212632]; R3HDM2 [PMID 28212632, 28903495]; RAB1A [PMID 28212632, 28903495]; RAB30 [PMID 28212632, 28903495]; RAB3GAP1 [PMID 28212632, 28903495]; RAD23B [PMID 28212632, 28903495]; RALGDS [PMID 28212632, 28903495]; RALGPS1 [PMID 28212632, 28903495]; RAN [PMID 28212632, 28903495]; RAP1B [PMID 28212632, 28903495]; RBM12 [PMID 28212632, 28903495]; RBM26 [PMID 28212632, 28903495]; RBM5 [PMID 28212632, 28903495]; RBM6 [PMID 28212632, 28903495]; RFX3 [PMID 28212632, 28903495]; RLIG1 [PMID 28212632, 28903495]; RNF146 [PMID 28212632, 28903495]; RNF38 [PMID 28212632, 28903495]; RNMT [PMID 28212632, 28903495]; RPRD2 [PMID 28212632, 28903495]; RPS6KA2 [PMID 28212632, 28903495]; RPS6KL1 [PMID 28212632, 28903495]; RSPRY1 [PMID 28212632, 28903495]; RTN4 [PMID 28212632, 28903495]; RUFY1 [PMID 28212632, 28903495].
MYL2 changes the state of RUNX1T1 [PMID 28212632, 28903495]; S100A9 [PMID 23896426, 28212632]; SAP30BP [PMID 28212632, 28903495]; SAT2 [PMID 28212632, 28903495]; SBF1 [PMID 28212632, 28903495]; SCG3 [PMID 28212632, 28903495]; SDHC [PMID 28212632, 28903495]; SEC31A [PMID 28212632, 28903495]; SELENOP [PMID 23896426, 28212632]; SEMA6A [PMID 28212632, 28903495]; SERPINA1 [PMID 23896426, 28212632]; SERPINA3 [PMID 23896426, 28212632]; SERPINB3 [PMID 23896426, 28212632]; SEZ6L [PMID 28212632, 28903495]; SFXN1 [PMID 28212632, 28903495]; SH3KBP1 [PMID 28212632, 28903495]; SHC3 [PMID 28212632, 28903495]; SHKBP1 [PMID 28212632, 28903495]; SKA2 [PMID 28212632, 28903495]; SMIM7 [PMID 28212632, 28903495]; SMPD4 [PMID 28212632, 28903495]; SMR3B [PMID 23896426, 28212632]; SNAP25 [PMID 28212632, 28903495]; SNRPA1 [PMID 28212632, 28903495]; SNW1 [PMID 28212632, 28903495].
MYL2 changes the state of SPATS2L [PMID 28212632, 28903495]; SPTAN1 [PMID 28212632, 28903495]; SQSTM1 [PMID 28212632, 28903495]; SS18L1 [PMID 28212632, 28903495]; ST8SIA2 [PMID 28212632, 28903495]; STARD3NL [PMID 28212632, 28903495]; STAU2 [PMID 28212632, 28903495]; SYNE2 [PMID 28212632, 28903495]; TAC1 [PMID 28212632, 28903495]; TACC2 [PMID 28212632, 28903495]; TAF2 [PMID 28212632, 28903495]; TAGLN3 [PMID 28212632, 28903495]; TBC1D7 [PMID 28212632, 28903495]; TCF12 [PMID 28212632, 28903495]; TCP1 [PMID 28212632, 28903495]; TERF1 [PMID 28212632, 28903495]; TF [PMID 15703452, 21792595, 23896426, 28212632]; TIA1 [PMID 28212632, 28903495]; TM7SF3 [PMID 28212632, 28903495]; TM9SF3 [PMID 28212632, 28903495]; TMEM14A [PMID 28212632, 28903495]; TMEM263 [PMID 28212632, 28903495]; TMEM9B [PMID 28212632, 28903495]; TMOD2 [PMID 28212632, 28903495]; TNK2 [PMID 28212632, 28903495].
MYL2 changes the state of TPD52L2 [PMID 28212632, 28903495]; TRAK2 [PMID 28212632, 28903495]; TRAPPC12 [PMID 28212632, 28903495]; TRIM16 [PMID 28212632, 28903495]; TSC2 [PMID 28212632, 28903495]; TSG101 [PMID 28212632, 28903495]; TSPAN5 [PMID 28212632, 28903495]; TTL [PMID 28212632, 28903495]; U2AF1 [PMID 28212632, 28903495]; UBE2B [PMID 28212632, 28903495]; UBE2J2 [PMID 28212632, 28903495]; UBE2K [PMID 28212632, 28903495]; UBE2Q2 [PMID 28212632, 28903495]; UBE2R2 [PMID 28212632, 28903495]; UBE2V1 [PMID 28212632, 28903495]; UBFD1 [PMID 28212632, 28903495]; UPF3A [PMID 28212632, 28903495]; UQCRB [PMID 28212632, 28903495]; USP10 [PMID 28212632, 28903495]; USP12 [PMID 28212632, 28903495]; USP32 [PMID 28212632, 28903495]; VAV2 [PMID 28212632, 28903495]; VCAN [PMID 28212632, 28903495]; VEGFA [PMID 28212632, 28903495]; WIPI2 [PMID 28212632, 28903495].
MYL2 changes the state of WNK1 [PMID 28212632, 28903495]; WRAP73 [PMID 28212632, 28903495]; YBX1 [PMID 28212632, 28903495]; ZC3H7A [PMID 28212632, 28903495]; ZCCHC17 [PMID 28212632, 28903495]; ZFAND1 [PMID 28212632, 28903495]; ZFAND3 [PMID 28212632, 28903495]; ZFAND5 [PMID 28212632, 28903495]; ZFAND6 [PMID 28212632, 28903495]; ZFYVE27 [PMID 28212632, 28903495]; ZIM2 [PMID 28212632, 28903495]; ZMIZ1 [PMID 28212632, 28903495].
MYL2 controls production of lead(0) [PMID 28212632].
MYL2 is affected by Aflatoxin B2 alpha [PMID 30157460]; Ca ++ [PMID 28212632]; N-methyl-N'-nitro-N-nitrosoguanidine [PMID 12634122]; aflatoxin B1 [PMID 30157460]; all-trans-retinoic acid [PMID 30416051]; amifostine [PMID 19010997]; benzo[a]pyrene [PMID 27901495]; benzo[e]pyrene [PMID 30157460]; bis(2-ethylhexyl) phthalate [PMID 31163220]; doxorubicin [PMID 28940058, 29385562, 29803840, 30031762]; ethanol [PMID 17920746, 31059573]; etoposide [PMID 29397400]; lipopolysaccharide [PMID 19010997]; methapyrilene [PMID 30157460]; paracetamol [PMID 26690555]; quercitrin [PMID 25193878]; sodium arsenite [PMID 28589171]; sunitinib [PMID 31533062]; triclosan [PMID 28940058, 30510588]; xanthohumol [PMID 23503627].